Reaction: H(+) + succinate + L-selenocystathionine = L-selenocysteine + O-succinyl-L-homoserine
Mass and charge balanced.
Compounds:
- H(+) (MNXM1; mnx:PROTON), H, charge 1, SMILES [H+]
- succinate (MNXM25; chebi:30031), C4H4O4, charge -2, SMILES O=C([O-])CCC(=O)[O-]
- L-selenocystathionine (MNXM731932; chebi:62226), C7H14N2O4Se, charge 0, SMILES [NH3+][C@@H](CC[Se]C[C@H]([NH3+])C(=O)[O-])C(=O)[O-]
- L-selenocysteine (MNXM732923; chebi:57843), C3H7NO2Se, charge 0, SMILES [NH3+][C@@H](C[SeH])C(=O)[O-]
- O-succinyl-L-homoserine (MNXM820; chebi:57661), C8H12NO6, charge -1, SMILES [NH3+][C@@H](CCOC(=O)CCC(=O)[O-])C(=O)[O-]

The same reaction in each source database:
- BiGG: Succinate + Selenocystathionine = O-Succinyl-L-homoserine + Selenocysteine
- BiGG: Selenocystathionine + Succinate = Selenocysteine + O-Succinyl-L-homoserine
- KEGG: O-Succinyl-L-homoserine + L-Selenocysteine <=> L-Selenocystathionine + Succinate
- ModelSEED: O-Succinyl-L-homoserine + Selenocysteine = Succinate + H+ + Selenocystathionine

Names: O-Succinyl-L-homoserine succinate-lyase (adding cysteine), cytosol; O-Succinyl-L-homoserine succinate-lyase (adding cysteine), chloroplast; O4-succinyl-L-homoserine:L-selenocysteine Se-(3-amino-3-carboxypropyl)transferase; O-succinyl-L-homoserine succinate-lyase (adding selenocysteine); cystathionine gamma-synthase, chloroplast / O-succinylhomoserine (Thiol)-lyase (CGS); 5-keto-D-fructose reductase (NADP+); 5-ketofructose reductase (NADP); ATP:N-acetyl-D-glucosamine 6-phosphotransferase; D-(-)fructose:(NADP+) 5-oxidoreductase; D-fructose dehydrogenase; D-fructose:(acceptor) 5-oxidoreductase; D-fructose:NADP+ 5-oxidoreductase; D-fructose:acceptor 5-oxidoreductase; D-mannitol dehydrogenase; D-mannitol:NAD+ 2-oxidoreductase; D-mannitol:NADP+ 2-oxidoreductase; D-sorbitol 2-dehydrogenase; Formamide hydro-lyase; Glutathione S-transferase; N-Acetylneuraminate lyase; N-Acetylneuraminate pyruvate-lyase; N-Acetylneuraminate pyruvate-lyase (N-acetyl-D-mannosamine-forming); N-acetyl-D-glucosamine 2-epimerase; N-acetylglucosamine kinase; R-nitrile:glutathione R-transferase; R_R04946_c; [1,4-(N-Acetyl-beta-D-glucosaminyl)]n glycanohydrolase; beta-D-glucosaminide glucosaminohydrolase; bromoxynil,NADPH:oxygen oxidoreductase; cyanide hydratase; cystathionine gamma-synthase, O-succinylhomoserine (Thiol)-lyase (CGS); formamide dehydratase; formamide hydro-lyase; formamide hydro-lyase (cyanide-forming); fructose 5-(nicotinamide adenine dinucleotide phosphate) dehydrogenase; fructose 5-dehydrogenase; fructose 5-dehydrogenase (NADP); fructose 5-dehydrogenase (NADP+); fructose 5-dehydrogenase (acceptor); mannitol 2-dehydrogenase
EC numbers: 1.1.1.124 (fructose 5-dehydrogenase (NADP(+))); 1.1.1.138 (mannitol 2-dehydrogenase (NADP(+))); 1.1.1.14 (L-iditol 2-dehydrogenase); 1.1.1.67 (mannitol 2-dehydrogenase); 1.1.99.11 (Transferred entry: 1.1.5.14); 1.14.13.50 (pentachlorophenol monooxygenase); 2.5.1.18 (glutathione transferase); 2.5.1.48 (cystathionine gamma-synthase); 2.7.1.59 (N-acetylglucosamine kinase); 3.2.1.14 (chitinase); 3.2.1.165 (exo-1,4-beta-D-glucosaminidase); 4.1.3.3 (N-acetylneuraminate lyase); 4.2.1.66 (cyanide hydratase); 5.1.3.8 (N-acylglucosamine 2-epimerase)
Source identifiers: BiGG SUCHMSSELCYSL, BiGG SUCHMSSELCYSLh, KEGG R04946, ModelSEED rxn31266, ModelSEED rxn39475
MetaNetX MNXR104634
